MNXR147013: aldehyde:NADP+ oxidoreductase

Reaction: an aldehyde (MNXM277) + NADP(+) (MNXM5) + H2O (WATER) = NADPH (MNXM738702) + Carboxylic acid (MNXM739620)
Not balanced or not checked.
EC numbers: 1.2.1.4 (aldehyde dehydrogenase (NADP(+))); 1.2.1.5 (aldehyde dehydrogenase [NAD(P)(+)])

The same reaction in each source database:
- ModelSEED rxn14071 (aldehyde:NADP+ oxidoreductase; R00634): H2O + NADP + RCHO = NADPH + Carboxylic acid + 2 H+
